Organism: Homo sapiens

Regulation collected from pathway and interaction resources:
CXCR4 (C-X-C chemokine receptor type 4) activates [this gene product] [InnateDB, Wang; PMID 17991743]
ITK (Tyrosine-protein kinase ITK/TSK) acts on [this gene product] [HPRD, Lit-BM-17, PhosphoPoint; PMID 11830645]
JAK2 (Tyrosine-protein kinase JAK2) acts on [this gene product] [HPRD, PhosphoPoint; PMID 12668872]
Signalling regulators without a cited paper, each activates [this gene product]: FEN1, LIG1, MAPK1, MAPK3 [Wang]
Transcription factors without a cited paper, each regulates transcription of [this gene product]: E2F4 [ARACNe-GTEx, PAZAR, RegNetwork, TRED, DoRothEA confidence A]; HIF1A [ARACNe-GTEx, TFe, DoRothEA confidence A]
Binding partners, no direction known: APP [HINT, InnateDB, IntAct, SPIKE; PMID 16049941, 21832049, 32814053, 17145710]; CD99 [BioGRID, HPRD, Lit-BM-17; PMID 15388255]; [this gene product] [BioGRID, HINT, HPRD; PMID 34462738, 12218175, 12656618, 12730686, 15772070, 20364129, 21245533, 28075591, 36534810, 36638173, 38589574, 8075981, 8652511, 9016720, 12167617]; PPP3CA [HINT, SPIKE; PMID 12218175, 12357034, 16189514]; PPP3R1 [HINT, SPIKE; PMID 12218175, 12357034, 16189514]; PRR13 [HPRD, SPIKE; PMID 16189514, 17145710]; PRSS23 [HPRD, SPIKE; PMID 16169070]; PTPRN [HPRD, Lit-BM-17, SPIKE; PMID 16273344, 17145710]; RB1 [HPRD, SPIKE; PMID 12210730, 16189514]; S100A8 [HPRD, SPIKE; PMID 16169070]; SUPT5H [HPRD, Lit-BM-17, SPIKE; PMID 16169070, 17145710]

Intercellular roles and location: extracellular, intracellular, ligand, receptor, secreted
NetPath pathways: Prolactin

Target: PPIA
Identifier: P62937
Protein name: Peptidyl-prolyl cis-trans isomerase A